MNXR188163: Guanosine transport in via proton symport

Reaction: PMF (MNXM01) [side 1] + guanosine (MNXM1103400) [side 1] = PMF (MNXM01) [side 2] + guanosine (MNXM1103400) [side 2]
Mass and charge balanced. Transport between compartments.
Compounds:
- PMF (MNXM01; mnx:PMF), H, charge 1, SMILES [H+]
- guanosine (MNXM1103400; chebi:16750), C10H13N5O5, charge 0, SMILES NC1=NC2=C(N=CN2[C@@H]2O[C@H](CO)[C@@H](O)[C@H]2O)C(=O)N1

The same reaction in each source database:
- BiGG GSNt2 (Guanosine transport in via proton symport): Guanosine [cytosol] + H+ [cytosol] = Guanosine [extracellular] + H+ [extracellular]
- BiGG GSNt2m (Guanosine mitochondrial transport via proton symport): Guanosine [mitochondrion] + H+ [mitochondrion] = Guanosine [cytosol] + H+ [cytosol]
- BiGG GSNt2pp (Guanosine transport in via proton symport (periplasm)): Guanosine [cytosol] + H+ [cytosol] = Guanosine [periplasm] + H+ [periplasm]
- MetaCyc TRANS-RXN-474 (guanosine:proton symport): guanosine [outside] + H+ [outside] => guanosine [inside] + H+ [inside]
- Rhea 70915: guanosine(in) + H(+)(in) = guanosine(out) + H(+)(out)
- ModelSEED rxn05204 (TRANS-RXNBWI-115572.ce.maizeexp.GUANOSINE_GUANOSINE; Guanosine ion-coupled transport; Transport of guanosine; guanosine transport in via proton symport; guanosine transport via proton symport; guanosinetransportinviaprotonsymport): H+ [outside] + Guanosine [outside] = H+ [inside] + Guanosine [inside]
- ModelSEED rxn08671 (guanosine transport in via proton symport (periplasm); GSNt2pp; Guanosine ion-coupled transport; Transport of guanosine; guanosine transport in via proton symport; guanosine transport via proton symport; guanosinetransportinviaprotonsymport): H+ [outside] + Guanosine [outside] = H+ [inside] + Guanosine [inside]
- ModelSEED rxn09747 (guanosine mitochondrial transport via proton symport; GSNt2m; Guanosine ion-coupled transport; Transport of guanosine; guanosine transport in via proton symport; guanosine transport via proton symport; guanosinetransportinviaprotonsymport): H+ [inside] + Guanosine [inside] = H+ [outside] + Guanosine [outside]
- VMH GSNt2: h [extracellular] + Guanosine [extracellular] => h [cytosol] + Guanosine [cytosol]
- VMH GSNt2pp: h [periplasm] + Guanosine [periplasm] => h [cytosol] + Guanosine [cytosol]
- VMH GSNt2r: h [extracellular] + Guanosine [extracellular] => h [cytosol] + Guanosine [cytosol]
- VMH GSNt2rpp: h [periplasm] + Guanosine [periplasm] => h [cytosol] + Guanosine [cytosol]
